crenatoside
Homo sapiens, Comparative Toxicogenomics Database, MeSH C083069

Crenatoside results in decreased activity of protein:
- NOX1 (PMID 16393473)

Interactions in context:
- crenatoside inhibits the reaction [N-Formylmethionine Leucyl-Phenylalanine results in increased expression of ITGB2 protein] (PMID 16393473)
- crenatoside inhibits the reaction [Tetradecanoylphorbol Acetate results in increased expression of ITGB2 protein] (PMID 16393473)
